Homoisocitrate dehydrogenase, mitochondrial (LYS12, UniProt P40495)

Organism: Saccharomyces cerevisiae S288C
EC: 1.1.1.87

Function
Catalyzes the NAD(+)-dependent conversion of homoisocitrate to alpha-ketoadipate.

Reactions catalysed
(1R,2S)-homoisocitrate + NAD => Carbon dioxide + NADH + Oxoadipic acid